MNXR99957: Galactonate dehydratase

Reaction: 2-dehydro-3-deoxy-D-galactonate (MNXM1368524) + H2O (WATER) = D-galactonate (MNXM1734)
Mass and charge balanced.
EC numbers: 4.2.1.140 (gluconate/galactonate dehydratase); 4.2.1.39 (gluconate dehydratase); 4.2.1.6 (galactonate dehydratase)

The same reaction in each source database:
- BiGG GALCTND (Galactonate dehydratase): 2-Dehydro-3-deoxy-D-galactonate + H2O H2O = D-Galactonate
- KEGG R03033 (D-galactonate hydro-lyase): D-Galactonate <=> 2-Dehydro-3-deoxy-D-galactonate + H2O
- MetaCyc GALACTONDEHYDRAT-RXN: D-galactonate => H2O + 2-dehydro-3-deoxy-D-galactonate
- Rhea 18649: D-galactonate = 2-dehydro-3-deoxy-D-galactonate + H2O
- SABIO-RK 2882: D-Galactonate = H2O + 2-Dehydro-3-deoxy-D-galactonate
- ModelSEED rxn02173 (D-Galactonate hydro-lyase; D-galactonate dehydrase; D-galactonate dehydratase; D-galactonate hydro-lyase; D-galactonate hydro-lyase (2-dehydro-3-deoxy-D-galactonate-forming); R03033; galactonate dehydratase): D-Galactonate = H2O + 2-Dehydro-3-deoxy-D-galactonate
- VMH GALCTND: D-Galactonate => Water + 2-Dehydro-3-deoxy-D-galactonate
